KLHL23: innate immunity interactions
Curated in InnateDB. Organism: Homo sapiens.

- CUL3 interacts with KLHL23 (physical association). affinity chromatography technology, PMID 21145461; anti tag coimmunoprecipitation, epithelial cell, embryonic kidney cell line, PMID 21145461